CellML model, repository ModelEngineering/ExplorerSB: A Model For Circadian PER Oscillations In Drosophila

Publication: PMID 8587874

This CellML model runs in both OpenCell and COR to reproduce Figure 2 in the original published paper by Goldbeter in the 1995 model 'A Model For Circadian PER Oscillations In Drosophila', as referenced as the gerard_gonze_goldbeter_2009 model . The units have been checked and they are consistent.
ABSTRACT: The mechanism of circadian oscillations in the period protein (PER) in Drosophila is investigated by means of a theoretical model. Taking into account recent experimental observations, the model for the circadian clock is based on multiple phosphorylation of PER and on the negative feedback exerted by PER on the transcription of the period (per) gene. This minimal biochemical model provides a molecular basis for circadian oscillations of the limit cycle type. During oscillations, the peak in per mRNA precedes by several hours the peak in total PER protein. The results support the view that multiple PER phosphorylation introduces times delays which strengthen the capability of negative feedback to produce oscillations. The analysis shows that the rhythm only occurs in a range bounded by two critical values of the maximum rate of PER degradation. A similar result is obtained with respect to the rate of PER transport into the nucleus. The results suggest a tentative explanation for the altered period of per mutants, in terms of variations in the rate of PER degradation.
The original paper reference is cited below:
A Model for Circadian Oscillations in the Drosophila Period Protein (PER), Albert Goldbeter, 1995, Proceedings of the Royal Society of London, Series B, Biological Sciences, 261, 319-324. PubMed ID: 8587874

Component M
  values: M = 0.6 micromolar, Km = 0.5 micromolar, vs = 0.76 flux, vm = 0.65 flux, n = 4, KI = 1 micromolar
  d(M)/dtime = vs * KI^n / (KI^n + PN^n) - vm * M / (Km + M)
Component P0
  values: P0 = 0.5 micromolar, ks = 0.38 first order rate constant
  d(P0)/dtime = ks * M - V1 * P0 / (K1 + P0) + V2 * P1 / (K2 + P1)
Component P1
  values: P1 = 0.6 micromolar
  d(P1)/dtime = V1 * P0 / (K1 + P0) - (V2 * P1 / (K2 + P1) + V3 * P1 / (K3 + P1)) + V4 * P2 / (K4 + P2)
Component P2
  values: P2 = 0.6 micromolar, Kd = 0.2 micromolar, vd = 0.95 flux
  d(P2)/dtime = V3 * P1 / (K3 + P1) - (V4 * P2 / (K4 + P2) + k1 * P2) + k2 * PN - vd * P2 / (Kd + P2)
Component PN
  values: PN = 1.1 micromolar
  d(PN)/dtime = k1 * P2 - k2 * PN
Component Pt
  Pt = P0 + P1 + P2 + PN
Component parameters
  values: k1 = 1.9 first order rate constant, k2 = 1.3 first order rate constant, K1 = 2 micromolar, V1 = 3.2 flux, K2 = 2 micromolar, V2 = 1.58 flux, K3 = 2 micromolar, V3 = 5 flux, K4 = 2 micromolar, V4 = 2.5 flux